Organism: Helicobacter pylori (strain ATCC 700392 / 26695) (Campylobacter pylori)

Sub-pathway: 4-amino-2-methyl-5-diphosphomethylpyrimidine from 5-amino-1-(5-phospho-D-ribosyl)imidazole
Step 2 of 3: Hydroxymethylpyrimidine/phosphomethylpyrimidine kinase, gene thiD (HP_0844), UniProt O25515, EC 2.7.1.49, 2.7.4.7
  4-amino-5-hydroxymethyl-2-methylpyrimidine + ATP = 4-amino-2-methyl-5-(phosphooxymethyl)pyrimidine + ADP + H(+) [RHEA:23096]
  4-amino-2-methyl-5-(phosphooxymethyl)pyrimidine + ATP = 4-amino-2-methyl-5-(diphosphooxymethyl)pyrimidine + ADP [RHEA:19893]
  Function: Catalyzes the phosphorylation of hydroxymethylpyrimidine phosphate (HMP-P) to HMP-PP, and of HMP to HMP-P.
Step 3 of 3: Hydroxymethylpyrimidine/phosphomethylpyrimidine kinase, gene thiD (HP_0844), UniProt O25515, EC 2.7.1.49, 2.7.4.7
  4-amino-5-hydroxymethyl-2-methylpyrimidine + ATP = 4-amino-2-methyl-5-(phosphooxymethyl)pyrimidine + ADP + H(+) [RHEA:23096]
  4-amino-2-methyl-5-(phosphooxymethyl)pyrimidine + ATP = 4-amino-2-methyl-5-(diphosphooxymethyl)pyrimidine + ADP [RHEA:19893]
  Function: Catalyzes the phosphorylation of hydroxymethylpyrimidine phosphate (HMP-P) to HMP-PP, and of HMP to HMP-P.

Sub-pathway: 4-methyl-5-(2-phosphoethyl)-thiazole from 5-(2-hydroxyethyl)-4-methylthiazole
Step 1 of 1: Hydroxyethylthiazole kinase, gene thiM (HP_0845), UniProt O25516, EC 2.7.1.50
  5-(2-hydroxyethyl)-4-methylthiazole + ATP = 4-methyl-5-(2-phosphooxyethyl)-thiazole + ADP + H(+) [RHEA:24212]
  Cofactors: Mg(2+)
  Evidence for the pathway: by sequence model

Sub-pathway: thiamine phosphate from 4-amino-2-methyl-5-diphosphomethylpyrimidine and 4-methyl-5-(2-phosphoethyl)-thiazole
Step 1 of 1: Thiamine-phosphate synthase, gene thiE (HP_0843), UniProt O25514, EC 2.5.1.3
  2-[(2R,5Z)-2-carboxy-4-methylthiazol-5(2H)-ylidene]ethyl phosphate + 4-amino-2-methyl-5-(diphosphooxymethyl)pyrimidine + 2 H(+) = thiamine phosphate + CO2 + diphosphate [RHEA:47844]
  2-(2-carboxy-4-methylthiazol-5-yl)ethyl phosphate + 4-amino-2-methyl-5-(diphosphooxymethyl)pyrimidine + 2 H(+) = thiamine phosphate + CO2 + diphosphate [RHEA:47848]
  4-methyl-5-(2-phosphooxyethyl)-thiazole + 4-amino-2-methyl-5-(diphosphooxymethyl)pyrimidine + H(+) = thiamine phosphate + diphosphate [RHEA:22328]
  Cofactors: Mg(2+)
  Evidence for the pathway: by sequence model

Pathway: thiamine diphosphate biosynthesis (cofactor biosynthesis) in Helicobacter pylori (strain ATCC 700392 / 26695) (Campylobacter pylori).
